Protein: EIF2S2 (eukaryotic translation initiation factor 2 subunit beta)
Species: Homo sapiens
Database: PhosphoSitePlus regulatory sites
Protein type: Translation; Translation initiation
UniProt: P20042

Modified sites with a known effect (2):
- S2 phosphorylation: ______MsGDEMIFD | process: translation, altered; cell growth, altered | PMID 16225457
- S67 phosphorylation: DTRKKDAsDDLDDLN | process: translation, altered; cell growth, altered | PMID 16225457
